acetyl-CoA synthetase

Organism: Saccharomyces cerevisiae S288C

Reactions catalysed:
Acetyl adenylate + Pyrophosphate <=> Acetic acid + Adenosine triphosphate
Acetyl-CoA + Adenosine monophosphate <=> Coenzyme A + Acetyl adenylate

Subunits:
acetate--CoA ligase 1 (ACS1, UniProt Q01574), EC 6.2.1.1. Catalyzes the production of acetyl-CoA. Provides the acetyl-CoA source for histone acetylation in the nucleus. "Aerobic" isozyme of acetyl-coenzyme A synthetase, which supports growth on nonfermentable carbon sources such as glycerol and ethanol. May be required for assimilation of ethanol and acetate.
acetate--CoA ligase ACS2  (ACS2, UniProt P52910), EC 6.2.1.1. Catalyzes the production of acetyl-CoA. Provides the acetyl-CoA source for histone acetylation in the nucleus. "Anaerobic" isozyme of acetyl-coenzyme A synthetase, which is required for growth on fermentable carbon sources such as glucose. May be involved in the PDH (pyruvate dehydrogenase complex) bypass.